Pathway: quercetin degradation
Organism: Escherichia coli O157:H7

Class: Flavonoid metabolism

Member: Quercetin 2,3-dioxygenase, gene yhhW (Z4807), UniProt P58116, EC 1.13.11.24
  quercetin + O2 = 2-(3,4-dihydroxybenzoyloxy)-4,6-dihydroxybenzoate + CO [RHEA:15381]
  Cofactors: Zn(2+), Co(2+), Fe(2+)
  Function: Has quercetin 2,3-dioxygenase activity in vitro. Its physiological role is unknown; however, may provide a mechanism that would avoid inhibition of key cellular proteins, such as DNA gyrase, by quercetin (By similarity).
